A lipid-related gene of Macaca mulatta (LIPID MAPS Proteome Database).

KEGG pathways: Endocytosis
GO component: cytoplasm (IEA)
Domains: Arfaptin homology (AH) domain/BAR domain; BAR domain; Endophilin-B1; SH3_domain

Together, these records describe SH3GLB1, SH3-domain GRB2-like endophilin B1 (Macaca mulatta).